Reaction: alpha-tocotrienol + S-adenosyl-L-homocysteine + H(+) = S-adenosyl-L-methionine + gamma-tocotrienol
Mass and charge balanced.

The same reaction in each source database:
- KEGG: S-Adenosyl-L-methionine + gamma-Tocotrienol <=> S-Adenosyl-L-homocysteine + alpha-Tocotrienol
- MetaCyc: S-adenosyl-L-methionine + gamma-tocotrienol => S-adenosyl-L-homocysteine + alpha-tocotrienol + H+
- Rhea: gamma-tocotrienol + S-adenosyl-L-methionine = alpha-tocotrienol + S-adenosyl-L-homocysteine + H(+)
- ModelSEED: S-Adenosyl-L-methionine + gamma-Tocotrienol = S-Adenosyl-homocysteine + H+ + alpha-Tocotrienol

Names: S-adenosyl-L-methionine:gamma-tocotrienol 5-O-methyltransferase; tocopherol C-methyltransferase
EC numbers: 2.1.1.95 (tocopherol C-methyltransferase)
Source identifiers: KEGG R10491, MetaCyc RXN-14918, Rhea 38095, ModelSEED rxn40276
MetaNetX MNXR113827
